Prucalopride
KEGG drug group DG00080

[Class]
- Gastrointestinal agent
- DG01770  Laxative

[Members]
- D09205  Prucalopride (USAN/INN)
- D10152  Prucalopride succinate (USAN)  <US>

[Comment]
- ATC code: A06AX05
